A human gene variant entry

Variations
  mutations; OmimVar: 191045

Networks
  Cytoskeleton in muscle cells (nt06539)

Diseases
  Hypertrophic cardiomyopathy (H00292)
  Restrictive cardiomyopathy (H01219)

This variant is TNNT2 mutation.
KEGG variant 7139v2, Homo sapiens
Type: Gain of function
Gene: TNNT2  troponin T, cardiac muscle isoform 5

References
  Ezekian JE et al. Variant R94C in TNNT2-Encoded Troponin T Predisposes to Pediatric Restrictive Cardiomyopathy and Sudden Death Through Impaired Thin Filament Relaxation  Resulting in Myocardial Diastolic Dysfunction. J Am Heart Assoc 9:e015111 (2020) doi:10.1161/JAHA.119.015111
  Pettinato AM et al. Development of a Cardiac Sarcomere Functional Genomics Platform to Enable Scalable Interrogation of Human TNNT2 Variants. Circulation 142:2262-2275 (2020) doi:10.1161/CIRCULATIONAHA.120.047999
